# LTP12, non-specific lipid-transfer protein 12 (Arabidopsis thaliana)

Lipid-related gene in the LIPID MAPS Proteome Database (LMP010666). Gene ID 824322. UniProt Q9SCZ0.

Synonyms: lipid transfer protein 12; LTP12; T18N14.1
Alternate names: non-specific lipid-transfer protein 12
Summary: Encodes a member of the lipid transfer protein family. Proteins of this family are generally small (~9 kD), basic, expressed abundantly and contain eight Cys residues. The proteins can bind fatty acids and acylCoA esters and can transfer several different phospholipids. They are localized to the cell wall. The LTP12 promoter is active exclusively in the tapetum during the uninucleate microspore and bicellular pollen stages. Predicted to be a member of PR-14 pathogenesis-related protein family with the following members: At2g38540/LTP1, At2g38530/LTP2, At5g59320/LTP3, At5g59310/LTP4, At3g51600/LTP5, At3g08770/LTP6, At2g15050/LTP7, At2g18370/LTP8, At2g15325/LTP9, At5g01870/LTP10, At4g33355/LTP11, At3g51590/LTP12, At5g44265/LTP13, At5g62065/LTP14, At4g08530/LTP15.
Function: Plant non-specific lipid-transfer proteins transfer phospholipids as well as galactolipids across membranes. May play a role in wax or cutin deposition in the cell walls of expanding epidermal cells and certain secretory tissues (By similarity). {ECO:0000250}.
Similarity: Belongs to the plant LTP family. {ECO:0000305}.
GO function: lipid binding (IEA)
GO process: lipid transport (IEA)
GO component: plant-type cell wall (ISS)
Domains: Bifunctional inhibitor/plant lipid transfer protein/seed storage helical domain; Plant lipid transfer protein/Par allergen